Automatic matches of the figure's words to Homo sapiens gene names (unchecked): ACLY, ASNS, DLD

Caption: The expression of genes related to starch and sucrose metabolism, glycolysis, TCA cycle and amino acids pathway under CK, MD, AT and SD. HK, hexokinase; G6PI, glucose-6-phosphate; PFK, 6-phosphofructokinase; Aldolase, fructose-bisphosphate aldolase; GAPDH, glyceraldehyde 3-phosphate; PGK, phosphoglycerate kinase; PGAM, phosphoglycerate mutase; ENO, enolase; PK, pyruvate kinase; PDC, pyruvate dehydrogenase; ACLY, ATP citrate synthase; CS, citrate synthase; Aconitase, aconitate hydratase; IDH, isocitrate dehydrogenase; PDHE, pyruvate dehydrogenase; OGD, oxoglutarate dehydrogenase complex; DLD, dihydrolipoamide dehydrogenase; SCS, succinyl-CoA synthetase; SDH, Succinate dehydrogenase; FUM, fumarate hydratase; MDH, malate dehydrogenase; PYG, glycogen phosphorylase; UGP, UTP-glucose-1-phosphate; SUS, sucrose synthase; α-glucosidase, alpha-glucosidase; Invertase, beta-fructofuranosidase; AMY, alpha-amylase; BAM, beta-amylase; GOGAT, glutamate synthase; GAD, glutamate decarboxylase; GS, glutamine synthetase; AAT, aspartate aminotransferase; ASNS, asparagine synthase; ILVC, ketol-acid reductoisomerase; ILVD, dihydroxy-acid dehydratase, ALT, branched-chain amino acid aminotransferase; TAT, tyrosine aminotransferase; ADH, arogenate dehydrogenase; ADT/PDT, arogenate/prephenate dehydratase; PSAT, phosphoserine aminotransferase; SHMT, Serine hydroxymethyltransferase; CYSK, cysteine synthase; HMT, homocysteine S-methyltransferase; METE, 5-methyltetrahydropteroyltriglutamate.
Paper: Exogenous abscisic acid induces the lipid and flavonoid metabolism of tea plants under drought stress. Zhongshuai Gai, et al. Sci Rep. 2020;10:12275. PMC7378251, F3
Pathway figure: Expression of genes related to starch and sucrose metabolism, glycolysis, TCA cycle and amino acids pathway under CK, MD, AT and SD
